Reaction class: C1y-C2x:N1b-*:C1x+C1y-C1x+C2y; C1y-C2y:*-*:C1y+C5x+O1a-C2x+C5x+O1a
KEGG reaction class RC01138 (atom-type changes at the reaction centre, the different atoms and the matched atoms)

## Substrate-product pairs
* 4-Nitrophenyl-3-ketovalidamine / 5-D-(5/6)-5-C-(Hydroxymethyl)-2,6-dihydroxycyclohex-2-en-1-one

## Reactions
* 4-Nitrophenyl-3-ketovalidamine <=> 4-Nitroaniline + 5-D-(5/6)-5-C-(Hydroxymethyl)-2,6-dihydroxycyclohex-2-en-1-one (R04367)
